Reaction: 3-phenylpropanoate (MNXM1403) + G7331-MONOMER (MNXM521734) = MONOMER0-2081 (MNXM570865)
Not balanced or not checked.
Compounds:
- 3-phenylpropanoate (MNXM1403; chebi:51057), C9H9O2, charge -1, SMILES O=C([O-])CCC1=CC=CC=C1
- G7331-MONOMER (MNXM521734; seedM:cpd29278)
- MONOMER0-2081 (MNXM570865; seedM:cpd29369)

The same reaction in each source database:
- ModelSEED: Phenylpropanoate + G7331-MONOMER = MONOMER0-2081

Names: RXN0-4101.c

Source identifiers: ModelSEED rxn28654
MetaNetX MNXR178424
